Reaction: 2-oxoglutarate (MNXM1368744) + 3 H(+) (MNXM1) + isochorismate (MNXM799) = CO2 (MNXM13) + (1S,6R)-2-succinyl-6-hydroxycyclohexa-2,4-diene-1-carboxylic acid (MNXM162721) + pyruvate (MNXM23)
Mass and charge balanced.
Compounds:
- 2-oxoglutarate (MNXM1368744; chebi:16810), C5H4O5, charge -2, SMILES O=C([O-])CCC(=O)C(=O)[O-]
- H(+) (MNXM1; mnx:PROTON), H, charge 1, SMILES [H+]
- isochorismate (MNXM799; chebi:29780), C10H8O6, charge -2, SMILES C=C(O[C@H]1C=CC=C(C(=O)[O-])[C@@H]1O)C(=O)[O-]
- CO2 (MNXM13; chebi:16526), CO2, charge 0, SMILES O=C=O
- (1S,6R)-2-succinyl-6-hydroxycyclohexa-2,4-diene-1-carboxylic acid (MNXM162721; chebi:1277), C11H12O6, charge 0, SMILES O=C(O)CCC(=O)C1=CC=C[C@@H](O)[C@H]1C(=O)O
- pyruvate (MNXM23; chebi:15361), C3H3O3, charge -1, SMILES CC(=O)C(=O)[O-]

The same reaction in each source database:
- ModelSEED: 2-Oxoglutarate + H+ + Isochorismate = CO2 + Pyruvate + (1S,6R)-2-succinyl-6-hydroxy-2,4-cyclohexadiene-1-carboxylate

Names: menaquinone biosynthesis protein-related; R_R06860_c
EC numbers: 2.5.1.64 (Transferred entry: 2.2.1.9 and 4.2.99.20)
Source identifiers: ModelSEED rxn31310
MetaNetX MNXR179745
